Pathway figure: Pheromone response pathway
Paper: Far3 and Five Interacting Proteins Prevent Premature Recovery from Pheromone Arrest in the Budding Yeast Saccharomyces cerevisiae. Hilary A. Kemp, et al. Mol Cell Biol. 2003 Mar;23(5):1750-1763. PMC151714, F1
Candidate Homo sapiens genes, from OCR of the figure and alias matching: MAPK14, MAPK10, MAPK9, MAPK1, FAR1, MAPK11, MAPK12, MAPK13, MAPK3, MAPK8

Caption: Pheromone response pathway. Aspects of pheromone signaling relevant to this work are depicted. Although not indicated in this diagram, the α and γ subunits of the heterotrimeric G protein are tethered to the plasma membrane. MAPK, mitogen-activated protein kinase.
